Abscisic Acid Biosynthesis

ModelSEED biochemistry holds 11 reactions in this class.

Broader classes: Sesquiterpenoid Biosynthesis; Plant Hormone Biosynthesis; Hormone Biosynthesis; Terpenoid Biosynthesis; Secondary Metabolite Biosynthesis

Pathways whose reactions all fall in this class (3):
- abscisic acid biosynthesis (5 reactions)
- abscisic acid biosynthesis shunt (6 reactions)
- neoxanthin biosynthesis (2 reactions)